# Tasosartan (USAN/INN)
KEGG drug D06010

Properties
  Formula: C23H21N7O
  Exact mass: 411.1808
  Mol weight: 411.46

Efficacy
  Antihypertensive, Angiotensin II receptor antagonist

Targets
  AGTR1

Pathways of the targets
  Neuroactive ligand-receptor interaction (hsa04080)
  Adrenergic signaling in cardiomyocytes (hsa04261)
  Vascular smooth muscle contraction (hsa04270)
  Renin-angiotensin system (hsa04614)

Class
  Cardiovascular agent
  DG01925  Renin-angiotensin system inhibitor
  DG01495  Angiotensin II receptor antagonist
  DG03231  Antihypertensive
  DG01495  Angiotensin II receptor antagonist

Classification
  Anatomical Therapeutic Chemical (ATC) classification > C CARDIOVASCULAR SYSTEM > C09 AGENTS ACTING ON THE RENIN-ANGIOTENSIN SYSTEM > C09C ANGIOTENSIN II RECEPTOR BLOCKERS (ARBs), PLAIN > C09CA Angiotensin II receptor blockers (ARBs), plain > C09CA05 Tasosartan
  Drug groups > Cardiovascular agent > DG01925  Renin-angiotensin system inhibitor > DG01495  Angiotensin II receptor antagonist
  Drug groups > Cardiovascular agent > DG03231  Antihypertensive > DG01495  Angiotensin II receptor antagonist
  Target-based classification of drugs > G Protein-coupled receptors > Rhodopsin family > Angiotensin > AGTR1

Comment
  ATC code: C09CA05

Cross-references
  CAS: 145733-36-4
  PubChem: 47207668
  LigandBox: D06010
